Relations of Homo sapiens MIR16-1 in Comparative Toxicogenomics Database, through Pathway Commons
Pathway Commons computed the links between genes from records about chemicals. Many just mean that two genes share a chemical or a treatment in the cited papers.

MIR16-1 changes the state of PARP1 [PMID 21056550]; PTK2 [PMID 21056550].
MIR16-1 controls expression of BCL2 [PMID 26597031].
MIR16-1 is affected by 17beta-estradiol [PMID 22403704]; Arsenic Trioxide [PMID 22072212, 22967415]; DDT [PMID 22403704]; Licochalcone B [PMID 33647349]; Resveratrol [PMID 20637737]; Silver [PMID 24974767]; all-trans-retinoic acid [PMID 22967415]; isoprene [PMID 31765140]; mono(2-ethylhexyl) phthalate [PMID 26597031, 31875672]; progesterone [PMID 22950660]; sodium arsenite [PMID 32844245].